Relations of Homo sapiens ILRUN in PhosphoSitePlus, through Pathway Commons

ILRUN has its phosphorylation controlled by CDK2 [PMID 18669648, 18847512, 19413330, 19651622, 19664994, 19690332 and 20 more].